# Oliceridine Predicted Metabolism Pathway (SMP0174604)

Organism: Homo sapiens
Category: Metabolic

## Description
Metabolites of Oliceridine are predicted with biotransformer.

## Proteins
Cytochrome P450 3A4 (CYP3A4, P08684)

## Compounds and other labels in the diagram
Liver

## References
PMID 35536252, PMID 11181494, PMID 3460094, PMID 3267210